Left side:
- lithocholate: CHEBI:29744; formula C24H39O3, charge -1; SMILES C[C@H](CCC(=O)[O-])[C@H]1CC[C@H]2[C@@H]3CC[C@@H]4C[C@H](O)CC[C@]4(C)[C@H]3CC[C@]12C
- UDP-alpha-D-glucuronate [UDP-α-D-glucuronate(3−)]: CHEBI:58052; formula C15H19N2O18P2, charge -3; SMILES O=C([O-])[C@H]1O[C@H](OP(=O)([O-])OP(=O)([O-])OC[C@H]2O[C@@H](n3ccc(=O)[nH]c3=O)[C@H](O)[C@@H]2O)[C@H](O)[C@@H](O)[C@@H]1O
Right side:
- lithocholoyl-3-O-(beta-D-glucuronate) [lithocholate 3-O-(β-D-glucuronide)(2−)]: CHEBI:136965; formula C30H46O9, charge -2; SMILES C[C@H](CCC(=O)[O-])[C@H]1CC[C@H]2[C@@H]3CC[C@@H]4C[C@H](O[C@@H]5O[C@H](C(=O)[O-])[C@@H](O)[C@H](O)[C@H]5O)CC[C@]4(C)[C@H]3CC[C@]12C
- UDP [UDP(3−)]: CHEBI:58223; formula C9H11N2O12P2, charge -3; SMILES O=c1ccn([C@@H]2O[C@H](COP(=O)([O-])OP(=O)([O-])[O-])[C@@H](O)[C@H]2O)c(=O)[nH]1
- H(+) [hydron]: CHEBI:15378; formula H, charge 1; SMILES [H+]
Reaction SMILES (left to right): [H][C@]12CC[C@]3([H])[C@]([H])(CC[C@@]4(C)[C@@]3([H])CC[C@]4([H])[C@H](C)CCC(=O)[O-])[C@@]1(C)CC[C@@H](O)C2.O=C1C=CN([C@@H]2O[C@H](COP(=O)([O-])OP(=O)([O-])O[C@H]3O[C@H](C(=O)[O-])[C@@H](O)[C@H](O)[C@H]3O)[C@@H](O)[C@H]2O)C(=O)N1>>[H][C@]12CC[C@]3([H])[C@]([H])(CC[C@@]4(C)[C@@]3([H])CC[C@]4([H])[C@H](C)CCC(=O)[O-])[C@@]1(C)CC[C@@H](O[C@@H]1O[C@H](C(=O)[O-])[C@@H](O)[C@H](O)[C@H]1O)C2.O=C1C=CN([C@@H]2O[C@H](COP(=O)([O-])OP(=O)([O-])[O-])[C@@H](O)[C@H]2O)C(=O)N1.[H+]
Status: approved, chemically balanced.

Enzymes curated in Swiss-Prot (3 proteins, 3 organisms):
- Homo sapiens (Human): UGT2A1, UDP-glucuronosyltransferase 2A1 (P0DTE4; physiological direction left-to-right; experimental; PMID:23756265)
- Mus musculus (Mouse): Ugt2a1, UDP-glucuronosyltransferase 2A1 (Q80X89; physiological direction left-to-right; by similarity)
- Rattus norvegicus (Rat): Ugt2a1, UDP-glucuronosyltransferase 2A1 (P36510; physiological direction left-to-right; by similarity)

Literature: PMID:23756265

These participants make up RHEA:53028: lithocholate + UDP-alpha-D-glucuronate = lithocholoyl-3-O-(beta-D-glucuronate) + UDP + H(+)
Gene Ontology function: GO:0015020 glucuronosyltransferase activity
Specific form of: alcohol glucuronate acceptor + UDP-alpha-D-glucuronate = a beta-D-glucuronoside + UDP + H(+) (RHEA:63692)
